Ortholog: T-box protein 15
KEGG ortholog K10182
Symbol: TBX15, TBX14

[Genes in model organisms]
* Homo sapiens (human): TBX15
* Mus musculus (house mouse): Tbx15
